# Congenital symmetric circumferential skin creases
KEGG disease H01579
Also called: Kunze-Riehm syndrome; Michelin tire baby syndrome
Category: Congenital malformation

Congenital symmetric circumferential skin creases, also known as Michelin tire baby syndrome, is a rare genetic disorder characterized by generalized folding of excess skin. This feature was first described in 1969, then subsequent reports described variable additional features, such as intellectual disability (ID), facial dysmorphism, and cardiac and genital anomalies. It has been reported that mutations in either MAPRE2 or TUBB underlie the genetic origin of this syndrome. MAPRE2 encodes a member of the microtubule end-binding family of proteins that bind to the guanosine triphosphate cap at growing microtubule plus ends, and TUBB encodes a beta-tubulin isotype that is expressed abundantly in the developing brain.

Genes:
  (CSCSC1) TUBB (tubulin beta class I)
  (CSCSC2) MAPRE2 (microtubule associated protein RP/EB family member 2)

Networks:
  Regulation of kinetochore-microtubule interactions (nt06515)
  Cytoskeleton in neurons (nt06541)

Classification:
  Pathway-based classification of diseases > Cellular processes > nt06515  Regulation of kinetochore-microtubule interactions
  Pathway-based classification of diseases > Cellular processes > nt06541  Cytoskeleton in neurons

Cross-references:
  MeSH: C537575
  OMIM: 156610 616734

References:
  Farooqi GA et al. Michelin tire baby syndrome--a case report and literature review. J Pak Med Assoc 60:777-9 (2010)
  Isrie M et al. Mutations in Either TUBB or MAPRE2 Cause Circumferential Skin Creases Kunze Type. Am J Hum Genet 97:790-800 (2015) PMID:26637975 [TUBB, MAPRE2]
